Pathway figure: Metabolic signaling regulation
Paper: Targeting Metabolism and Autophagy in the Context of Haematologic Malignancies. Versha Banerji, et al. Int J Cell Biol. 2012;2012:595976. PMC3399452, F1

Caption: Metabolic signaling regulation. Glucose uptake in cells is regulated by Glut1 transporters that increase glycolysis and oxidative phosphorylation. This is enhanced by cMyc regulation of glutamine uptake in cells. Growth factors influence metabolism through activation of the PI3K/AKT/mTOR signalign pathway contribute to increased glycolysis and oxidative phosphorylation. This is inhibited through PTEN. Under glucose limiting conditions, AMPK is activated inhibiting the mTOR signaling pathway. In addition, p53 activaiton inhibits glycolysis, and the mTOR pathway but increases oxidative phosphorylation. ROS increases through inefficient oxidative phosphorylation at the mitochondria.
